MNXR117513: Trm1 (ambiguous)

Reaction: S-adenosyl-L-homocysteine (MNXM1102167) + an N2 dimethylguanine26/guanine27 in tRNA (MNXM13177) + H(+) (MNXM1) = an N2-methylguanine26/guanine27 in tRNA (MNXM13180) + S-adenosyl-L-methionine (MNXM1363767)
Mass and charge balanced.
Compounds:
- S-adenosyl-L-homocysteine (MNXM1102167; chebi:57856), C14H20N6O5S, charge 0, SMILES NC1=NC=NC2=C1N=CN2[C@@H]1O[C@H](CSCC[C@H]([NH3+])C(=O)[O-])[C@@H](O)[C@H]1O
- an N2 dimethylguanine26/guanine27 in tRNA (MNXM13177; metacycM:tRNA-Containing-N2-Dimethylgua-26-Gua27), C22H26N10O18P3*2, charge -3, SMILES [*]OP(=O)([O-])OC[C@H]1O[C@@H](N2C=NC3=C2N=C(N(C)C)NC3=O)[C@H](O)[C@@H]1OP(=O)([O-])OC[C@H]1O[C@@H](N2C=NC3=C2N=C(N)NC3=O)[C@H](O)[C@@H]1OP(=O)([O-])O[*]
- H(+) (MNXM1; mnx:PROTON), H, charge 1, SMILES [H+]
- an N2-methylguanine26/guanine27 in tRNA (MNXM13180; metacycM:tRNA-Containing-N2-Methylgua-26-Gua27), C21H24N10O18P3*2, charge -3, SMILES [*]OP(=O)([O-])OC[C@H]1O[C@@H](N2C=NC3=C2N=C(NC)NC3=O)[C@H](O)[C@@H]1OP(=O)([O-])OC[C@H]1O[C@@H](N2C=NC3=C2N=C(N)NC3=O)[C@H](O)[C@@H]1OP(=O)([O-])O[*]
- S-adenosyl-L-methionine (MNXM1363767; chebi:59789), C15H23N6O5S, charge 1, SMILES C[S+](CC[C@H]([NH3+])C(=O)[O-])C[C@H]1O[C@@H](N2C=NC3=C2N=CN=C3N)[C@H](O)[C@@H]1O
EC numbers: 2.1.1.215 (tRNA (guanine(26)-N(2)/guanine(27)-N(2))-dimethyltransferase)

The same reaction in each source database:
- MetaCyc RXN-12379: S-adenosyl-L-methionine + an N2-methylguanine26/guanine27 in tRNA => an N2 dimethylguanine26/guanine27 in tRNA + S-adenosyl-L-homocysteine + H+
- ModelSEED rxn22837 (Trm1 (ambiguous); RXN-12379.c; S-adenosyl-L-methionine:tRNA (guanine26-N2/guanine27-N2)-dimethyltransferase; Trm1[tRNA (m2(2)G26) methyltransferase]; tRNA (N2,N2-guanine)-dimethyltransferase; tRNA (guanine26-N2/guanine27-N2)-dimethyltransferase; tRNA (m2(2G26) methyltransferase): S-Adenosyl-L-methionine + tRNA-Containing-N2-Methylgua-26-Gua27 = S-Adenosyl-homocysteine + H+ + tRNA-Containing-N2-Dimethylgua-26-Gua27
